Egln2, egl-9 family hypoxia-inducible factor 2 (Rattus norvegicus)

Lipid-related gene in the LIPID MAPS Proteome Database (LMP013296). Gene ID 308457. UniProt Q6AYU4.

Synonyms: PHD1; HPH-1; HPH-3; PHD-1; HIF-PH1;
Alternate names: egl nine homolog 2; HIF-prolyl hydroxylase 1; HIF-1alpha prolyl-4-hydroxylase-1; hypoxia-inducible factor prolyl hydroxylase 1; prolyl hydroxylase domain-containing protein 1;
Map Location: 1q21
EC Number: 1.14.11.29
Summary: HIF-prolyl hydroxylase 1; might be involved in might play a role in hypoxic preconditioning [RGD, Feb 2006]
Catalytic Activity: Hypoxia-inducible factor-L-proline + 2- oxoglutarate + O(2) = hypoxia-inducible factor-trans-4-hydroxy-L- proline + succinate + CO(2).
Cofactor: Name=Fe(2+); Xref=ChEBI:CHEBI:29033; Note=Binds 1 Fe(2+) ion per subunit.;
Cofactor: Name=L-ascorbate; Xref=ChEBI:CHEBI:38290;
Function: Cellular oxygen sensor that catalyzes, under normoxic conditions, the post-translational formation of 4-hydroxyproline in hypoxia-inducible factor (HIF) alpha proteins. Hydroxylates a specific proline found in each of the oxygen-dependent degradation (ODD) domains (N-terminal, NODD, and C-terminal, CODD) of HIF1A. Also hydroxylates HIF2A. Has a preference for the CODD site for both HIF1A and HIF2A. Hydroxylated HIFs are then targeted for proteasomal degradation via the von Hippel-Lindau ubiquitination complex. Under hypoxic conditions, the hydroxylation reaction is attenuated allowing HIFs to escape degradation resulting in their translocation to the nucleus, heterodimerization with HIF1B, and increased expression of hypoxy-inducible genes. EGLN2 is involved in regulating hypoxia tolerance and apoptosis in cardiac and skeletal muscle. Also regulates susceptibility to normoxic oxidative neuronal death. Links oxygen sensing to cell cycle and primary cilia formation by hydroxylating the critical centrosome component CEP192 which promotes its ubiquitination and subsequent proteasomal degradation. Hydroxylates IKBKB, mediating NF-kappaB activation in hypoxic conditions. Target proteins are preferencially recognized via a LXXLAP motif
Similarity: Contains 1 Fe2OG dioxygenase domain
Subcellular Location: Nucleus .
Subunit: Interacts with E3 ligase SIAH2. Interacts with LIMD1, WTIP and AJUBA
Tissue Specificity: Expressed in heart, kidney, brain, liver, skeletal muscle, lung and spleen. Highest level in testis
KEGG pathways: HIF-1 signaling pathway; Pathways in cancer; Renal cell carcinoma
Reactome pathways: Cellular responses to stress; Cellular response to hypoxia; Oxygen-dependent proline hydroxylation of Hypoxia-inducible Factor Alpha; Regulation of Hypoxia-inducible Factor (HIF) by oxygen
GO function: iron ion binding (IEA); L-ascorbic acid binding (IEA); oxidoreductase activity (IDA); oxygen sensor activity (IEA); peptidyl-proline 4-dioxygenase activity (IEA); peptidyl-proline dioxygenase activity (IDA)
GO process: cell redox homeostasis (IEA); peptidyl-proline hydroxylation to 4-hydroxy-L-proline (IEA); positive regulation of protein catabolic process (IEA); regulation of neuron apoptotic process (ISS); response to hypoxia (IDA)
GO component: cytosol (IDA); nucleus (ISS)
Domains: Oxoglutarate/iron-dependent dioxygenase; Prolyl 4-hydroxylase, alpha subunit